Organism: Homo sapiens

Complexes listed under this subunit:
- [this subunit] x4 [PDB; PDB:7phl, PDB:8quc, PDB:7pqt, PDB:7phh, PDB:8f1c, PDB:8qud, PDB:7pqu, PDB:7phi]

Subunit: KCNC1